Organism: Escherichia coli O7:K1 (strain IAI39 / ExPEC)

Member: 8-amino-7-oxononanoate synthase, gene bioF (ECIAI39_0752), UniProt B7NNK6, EC 2.3.1.47
  6-carboxyhexanoyl-[ACP] + L-alanine + H(+) = (8S)-8-amino-7-oxononanoate + holo-[ACP] + CO2 [RHEA:42288]
  Cofactors: pyridoxal 5'-phosphate
  Function: Catalyzes the decarboxylative condensation of pimeloyl-[acyl-carrier protein] and L-alanine to produce 8-amino-7-oxononanoate (AON), [acyl-carrier protein], and carbon dioxide.
  Evidence for the pathway: by sequence model
Member: Pimeloyl-[acyl-carrier protein] methyl ester esterase, gene bioH (ECIAI39_3892), UniProt B7NMH7, EC 3.1.1.85
  6-carboxyhexanoyl-[ACP] methyl ester + H2O = 6-carboxyhexanoyl-[ACP] + methanol + H(+) [RHEA:42700]
  Location: Cytoplasm
  Evidence for the pathway: by sequence model

Sub-pathway: biotin from 7,8-diaminononanoate
Step 2 of 2: Biotin synthase, gene bioB (ECIAI39_0751), UniProt B7NNK5, EC 2.8.1.6
  (4R,5S)-dethiobiotin + (sulfur carrier)-SH + 2 reduced [2Fe-2S]-[ferredoxin] + 2 S-adenosyl-L-methionine = (sulfur carrier)-H + biotin + 2 5'-deoxyadenosine + 2 L-methionine + 2 oxidized [2Fe-2S]-[ferredoxin] [RHEA:22060]
  Cofactors: [4Fe-4S] cluster, [2Fe-2S] cluster
  Evidence for the pathway: by sequence model

Pathway: biotin biosynthesis (cofactor biosynthesis) in Escherichia coli O7:K1 (strain IAI39 / ExPEC).
